3-Pyridinecarboxylic acid, 1,4-dihydro-2,6-dimethyl-5-nitro-4-(2-(trifluoromethyl)phenyl)-, Methyl ester
Danio rerio, Comparative Toxicogenomics Database, MeSH D001498

Effects on cell and tissue processes:
- 3-Pyridinecarboxylic acid, 1,4-dihydro-2,6-dimethyl-5-nitro-4-(2-(trifluoromethyl)phenyl)-, Methyl ester inhibits the reaction [Calcium inhibits the reaction [Gentamicins results in decreased anterior lateral line neuromast development]], in Embryo, Nonmammalian (PMID 38563869)
- 3-Pyridinecarboxylic acid, 1,4-dihydro-2,6-dimethyl-5-nitro-4-(2-(trifluoromethyl)phenyl)-, Methyl ester inhibits the reaction [Calcium inhibits the reaction [Neomycin results in decreased anterior lateral line neuromast development]], in Embryo, Nonmammalian (PMID 38563869)
- 3-Pyridinecarboxylic acid, 1,4-dihydro-2,6-dimethyl-5-nitro-4-(2-(trifluoromethyl)phenyl)-, Methyl ester inhibits the reaction [Calcium inhibits the reaction [Gentamicins results in decreased anterior lateral line neuromast hair cell differentiation]], in Embryo, Nonmammalian (PMID 38563869)
- 3-Pyridinecarboxylic acid, 1,4-dihydro-2,6-dimethyl-5-nitro-4-(2-(trifluoromethyl)phenyl)-, Methyl ester inhibits the reaction [Calcium inhibits the reaction [Neomycin results in decreased anterior lateral line neuromast hair cell differentiation]], in Embryo, Nonmammalian (PMID 38563869)
- 3-Pyridinecarboxylic acid, 1,4-dihydro-2,6-dimethyl-5-nitro-4-(2-(trifluoromethyl)phenyl)-, Methyl ester inhibits the reaction [TARDBP protein mutant form results in decreased neuronal action potential], in Embryo, Nonmammalian, Motor Neurons, Neuromuscular Junction (PMID 23345247)
- 3-Pyridinecarboxylic acid, 1,4-dihydro-2,6-dimethyl-5-nitro-4-(2-(trifluoromethyl)phenyl)-, Methyl ester affects the reaction [Calcium inhibits the reaction [[Neomycin results in increased reactive oxygen species metabolic process] which results in increased abundance of Reactive Oxygen Species]], in Embryo, Nonmammalian, Sense Organs, Intracellular Space (PMID 38563869)
- 3-Pyridinecarboxylic acid, 1,4-dihydro-2,6-dimethyl-5-nitro-4-(2-(trifluoromethyl)phenyl)-, Methyl ester inhibits the reaction [TARDBP protein mutant form results in decreased swimming behavior], in Embryo, Nonmammalian (PMID 23345247)
